Regulon: SoxR regulon
Organism: Acidovorax avenae subsp. citrulli AAC00-1
Source: RegPrecise 3
Regulator type: Transcription factor
Regulation mode: activator (repressor)
Size: 6 genes in 3 operons
Method: comparative genomics reconstruction; positions are relative to the first gene's start codon
Biological process: Superoxide stress response
Effector: Paraquat
Regulator family: MerR
Regulator locus tag: Aave_2276
Regulog: SoxR - Comamonadaceae

Regulated operons:
- mexE-mexF-oprN. Site: ACCTCAACAATGGTTGAGGT at -185 (score 5.9). Genes: mexE (Aave_1362): RND transporter, membrane fusion protein; mexF (Aave_1363): RND transporter, membrane fusion protein; oprN (Aave_1364): RND transporter, outer membrane protein.
- soxR. Site: ACCTCAACTAAACTTGAGGT at -61 (score 6.7). Genes: soxR (Aave_2276): Redox-sensitive transcriptional activator, MerR family.
- PF01042-PF07690. Site: ACCTCAAGTTTAGTTGAGGT at -85 (score 6.7). Genes: PF01042 (Aave_2275): Endoribonuclease L-PSP; PF07690 (Aave_2274): Permease of the major facilitator superfamily.
